Organism: Staphylococcus aureus (strain MRSA252)

Member: Probable quinol oxidase subunit 1, gene qoxB (SAR1033), UniProt Q6GI24, EC 1.10.3.-
  2 a quinol + O2 = 2 a quinone + 2 H2O [RHEA:55376]
  Cofactors: Cu cation, ferriheme a
  Location: Cell membrane; Multi-pass membrane protein
  Function: Catalyzes quinol oxidation with the concomitant reduction of oxygen to water.

Pathway: oxidative phosphorylation (energy metabolism) in Staphylococcus aureus (strain MRSA252).
